Organism: Homo sapiens
Type: enzyme
EC: 2.1.1.-
General function: Involved in hydrolase activity
Specific function: Hydrolyzes acyl-CoA thioesters (in vitro). Has a preference for substrates with medium chain length (C10-C14). Inactive towards substrates with C18 or C20 aliphatic chains. Its physiological function is not known
Domains: UPF0066 (PF01980)

Associated metabolites
Palmityl-CoA; Heptadecanoyl CoA; Stearoyl-CoA; Eicosanoyl-CoA; Acetyl-CoA; Propionyl-CoA; Butyryl-CoA; Pentanoyl-CoA; Heptanoyl-CoA; Octanoyl-CoA; Nonanoyl-CoA; Decanoyl-CoA (n-C10:0CoA); Undecanoyl-CoA; Lauroyl-CoA; Tetracosanoyl-CoA; Crotonoyl-CoA; Glutaconyl-CoA; trans-2-Hexenoyl-CoA; (2E)-Octenoyl-CoA; (2E)-Decenoyl-CoA; (2E)-Tetradecenoyl-CoA; 3Z-dodecenoyl-CoA; (2E)-Dodecenoyl-CoA; Isobutyryl-CoA; 2-Methylhexanoyl-CoA; Isovaleryl-CoA; Pristanoyl-CoA; 2-Methylbutyryl-CoA; Acrylyl-CoA; (2E)-Hexadecenoyl-CoA; trans-Octadec-2-enoyl-CoA; Hexanoyl-CoA

References
PMID 14702039, PMID 15489334, PMID 15164053, PMID 11042152, PMID 9153233

Protein: Nef-associated protein 1 (gene C9orf156, UniProt Q9BU70, HMDBP10996, locus 9q22.33); also called Thioesterase NAP1